tRNA-uridine 2-thiolation (cytoplasmic)

Organisms with evidence: Homo sapiens, Thermus thermophilus, Escherichia coli str. K-12 substr. MG1655, Bacillus subtilis subsp. subtilis str. 168, Saccharomyces cerevisiae S288C
Source: MetaCyc

Identifier: PWY-7888
Synonyms: URM1-based tRNA 2-thiolation
Pathway class: Nucleic Acid Processing
Expected taxonomic range: Eukaryota

Reactions in order:
1. L-cysteine + an [L-cysteine desulfurase]-L-cysteine => L-alanine + an [L-cysteine desulfurase]-S-sulfanyl-L-cysteine (EC 2.8.1.7; RXN0-308)
   enzyme: cysteine desulfurase [Homo sapiens], encoded by NFS1 (HUSSY-08)
   enzyme: cysteine desulfurase [Thermus thermophilus], encoded by iscS (Q72LH2); cofactors: pyridoxal 5'-phosphate
   enzyme: L-cysteine:[protein cysteine] sulfurtransferase [Escherichia coli], encoded by iscS (b2530); cofactors: pyridoxal 5'-phosphate; located in cytosol
   enzyme: cysteine desulfurase [Bacillus subtilis], encoded by iscS (BSU29590)
   follows step 2
2. an [L-cysteine desulfurase]-S-sulfanyl-L-cysteine + a [3-mercaptopyruvate sulfurtransferase]-L-cysteine => an [L-cysteine desulfurase]-L-cysteine + a [3-mercaptopyruvate sulfurtransferase]-S-sulfanyl-L-cysteine (EC 2.8.1.-; RXN-18705)
   enzyme: cysteine desulfurase:TUM1 sulfurtransferase [Homo sapiens], encoded by MPST (P25325); located in mitochondrial lumen
   enzyme: cysteine desulfurase:TUM1 sulfurtransferase [Saccharomyces cerevisiae], encoded by TUM1 (YOR251C); located in mitochondrion, cytoplasm
   follows step 3
3. a [3-mercaptopyruvate sulfurtransferase]-S-sulfanyl-L-cysteine + a [MOCS3 protein]-L-cysteine => a [3-mercaptopyruvate sulfurtransferase]-L-cysteine + a [MOCS3]-S-sulfanylcysteine (EC 2.8.1.-; RXN-18704)
   enzyme: TUM1:MOCS3 sulfurtransferase [Homo sapiens], encoded by MOCS3 (O95396)
   follows step 5
4. a ubiquitin-related modifier 1 + ATP + H+ => a carboxy-adenylated-[ubiquitin-related modifier 1] + diphosphate (EC 2.7.7.-; RXN-18700)
   enzyme: URM1 adenylyltransferase [Homo sapiens], encoded by MOCS3 (O95396)
   follows step 8
5. a carboxy-adenylated-[ubiquitin-related modifier 1] + a [MOCS3]-S-sulfanylcysteine + a reduced unknown electron carrier => a thiocarboxylated-[ubiquitin-related modifier 1] + a [MOCS3 protein]-L-cysteine + AMP + an oxidized unknown electron carrier + H+ (EC 2.8.1.-; RXN-18701)
   enzyme: URM1 sulfurtransferase [Homo sapiens], encoded by MOCS3 (O95396)
   follows step 3
6. a uridine34 in tRNA + acetyl-CoA + S-adenosyl-L-methionine + H2O => a carboxymethyluridine34 in tRNA + coenzyme A + L-methionine + 5'-deoxyadenosine + 2 H+ (EC 2.3.1.311; RXN-23599)
   enzyme: tRNA carboxymetyluridine synthase, gene not recorded
7. S-adenosyl-L-methionine + a carboxymethyluridine34 in tRNA => a 5-(2-methoxy-2-oxoethyl)uridine34 in tRNA + S-adenosyl-L-homocysteine (EC 2.1.1.229; RXN-12461)
   enzyme: tRNA (carboxymethyluridine34-5-O)-methyltransferase [Saccharomyces cerevisiae], encoded by TRM9 (YML014W)
   enzyme: tRNA (carboxymethyluridine34-5-O)-methyltransferase [Homo sapiens], encoded by ALKBH8 (Q96BT7) + TRMT112 (AD-001); located in ribosome
8. a 5-(2-methoxy-2-oxoethyl)uridine34 in tRNA + a thiocarboxylated-[ubiquitin-related modifier 1] + ATP + H2O => a 5-(2-methoxy-2-oxoethyl)2-thiouridine34 in tRNA + a ubiquitin-related modifier 1 + AMP + diphosphate + 2 H+ (EC 2.8.1.-; RXN-18699)
   enzyme: tRNA-5-(2-methoxy-2-oxoethyl)uridine 2-sulfurtransferase [Homo sapiens], encoded by CTU2 (Q2VPK5) + CTU1 (Q7Z7A3); cofactors: a [3Fe-4S] iron-sulfur cluster
   follows step 5

Genes (10): NFS1, iscS, MPST, TUM1, MOCS3, TRM9, ALKBH8, TRMT112, CTU2, CTU1
